Curated chemical-gene interactions, Comparative Toxicogenomics Database
Organism: Danio rerio

Effects on cell and tissue processes:
- [[chromic chloride results in increased abundance of Chromium] which affects lipid metabolic process] which results in decreased abundance of the compound, in Embryo, Nonmammalian (PMID 36727205)
- [[Potassium Dichromate results in increased abundance of Chromium] which affects lipid metabolic process] which results in decreased abundance of the compound, in Embryo, Nonmammalian (PMID 36727205)

Compound: Leucovorin (MeSH D002955)
